Relations of Homo sapiens BHLHE40 in Comparative Toxicogenomics Database, through Pathway Commons
Pathway Commons computed the links between genes from records about chemicals. Many just mean that two genes share a chemical or a treatment in the cited papers.

BHLHE40 changes the state of PTK2 [PMID 22796345].
BHLHE40 controls expression of BIRC5 [PMID 22796345].
BHLHE40 has its expression controlled by EGF [PMID 24758408]; GPER1 [PMID 19153601]; INS [PMID 28628672]; NOG [PMID 27188386]; NR1I2 [PMID 21127053]; PIK3CA [PMID 20453058]; TGFB1 [PMID 30165855].
BHLHE40 is affected by 15-acetyldeoxynivalenol [PMID 23792671]; 17beta-estradiol [PMID 15289156, 16474171, 19153601, 19167446, 20068009, 24758408 and 4 more]; 2,2',4,4',5,5'-hexachlorobiphenyl [PMID 20638727]; 2,2',4,4'-Tetrabromodiphenyl ether [PMID 19095052]; 2,3,7,8-tetrachlorodibenzodioxine [PMID 17884332, 19770486, 19933214, 20106945, 20959002, 21215274 and 3 more]; 2,3-dimethoxynaphthalene-1,4-dione [PMID 17547211]; 3,3',4,4',5-pentachlorobiphenyl [PMID 35618242]; 3-isobutyl-1-methyl-7H-xanthine [PMID 28628672]; 4,4'-sulfonyldiphenol [PMID 28628672]; 4-hydroxyphenyl retinamide [PMID 15958647, 28973697]; 5-aza-2'-deoxycytidine [PMID 23300844]; Aroclor 1254 [PMID 16934159, 25270620]; Arsenic Trioxide [PMID 15761015, 15894607]; Cinobufagin [PMID 35447139]; Enterolactone [PMID 19167446]; Lactic Acid [PMID 30851411]; Mercury [PMID 17547211, 19937285]; N(alpha)-methyl-L-tryptophan [PMID 31054353]; PX-866 [PMID 27017931]; Resveratrol [PMID 19167446]; S-(1,2-dichlorovinyl)-L-cysteine [PMID 35811015]; Silver [PMID 26014281]; Yessotoxin [PMID 30679557]; acetaldehyde [PMID 23416264]; afimoxifene [PMID 16849584, 19153601].
BHLHE40 is affected by aflatoxin B1 [PMID 27153756]; all-trans-retinoic acid [PMID 15498508, 15894607, 16604517, 18230668, 33167477]; amiodarone [PMID 19774075]; aristolochic acid A [PMID 33212167]; arsenite(3-) [PMID 23974009, 32076005]; atrazine [PMID 22378314]; azaspiracid [PMID 28939011]; benzo[a]pyrene [PMID 32234424]; bis(2-ethylhexyl) phthalate [PMID 31163220]; bisphenol A [PMID 16474171, 25181051, 25270620, 28628672, 29275510]; butan-1-ol [PMID 29432896]; cadmium dichloride [PMID 25596134]; cadmium sulfate [PMID 18654764, 21783983]; carbamazepine [PMID 25979313]; chloroacetaldehyde [PMID 25596134]; chloropicrin [PMID 26352163]; chlorpromazine [PMID 15924885]; chromium atom [PMID 17547211]; cisplatin [PMID 23300844, 33545341]; cobalt dichloride [PMID 18654764, 22202117, 24386269]; coumestrol [PMID 19167446]; crocidolite asbestos [PMID 18687144, 25351596]; cyclosporin A [PMID 20106945, 25562108, 25596134]; dexamethasone [PMID 28628672]; dioxygen [PMID 20042640, 20880076, 24236059, 25596134, 26516004].
BHLHE40 is affected by dorsomorphin [PMID 27188386]; doxorubicin [PMID 29803840]; ethanol [PMID 23378141, 29432896]; fenofibrate [PMID 25596134]; fluvastatin [PMID 16996129]; folic acid [PMID 23378141, 24657277]; formaldehyde [PMID 17938736, 23649840, 27664576]; genistein [PMID 16474171]; ifosfamide [PMID 25596134]; indometacin [PMID 16984733, 28628672]; iron dichloride [PMID 35984750]; isobutanol [PMID 29432896]; isotretinoin [PMID 18769122]; lead(0) [PMID 28903495]; lead(II) chloride [PMID 18654764]; leflunomide [PMID 28988120]; lipopolysaccharide [PMID 16415329, 35811015]; mercury dibromide [PMID 26272509, 27188386]; methotrexate [PMID 24657277]; methoxsalen [PMID 22796345]; methylmercury chloride [PMID 23179753, 28001369]; methylparaben [PMID 31745603]; nickel sulfate [PMID 18651567, 22714537]; niclosamide [PMID 36318118]; p-chloromercuribenzoic acid [PMID 26272509, 27188386].
BHLHE40 is affected by panobinostat [PMID 26272509, 27188386]; paracetamol [PMID 29067470]; phenol [PMID 17547211]; phenylmercury acetate [PMID 26272509, 27188386]; polychlorobiphenyl [PMID 16474171]; potassium chromate [PMID 22714537]; potassium dichromate [PMID 17547211]; progesterone [PMID 18037150]; quercetin [PMID 21632981]; quinolin-8-ol [PMID 21632981]; raloxifene hydrochloride [PMID 27017931]; resorcinol [PMID 22623647]; rifampicin [PMID 21127053]; silicon dioxide [PMID 19073995, 25351596, 29203145, 33720480]; sulforaphane [PMID 26833863]; sunitinib [PMID 31533062]; tamibarotene [PMID 15498508]; tamoxifen [PMID 14699072]; testosterone [PMID 33359661]; thapsigargin [PMID 22378314]; thimerosal [PMID 27188386]; torkinib [PMID 30679557]; trichostatin A [PMID 15901671, 24935251, 26272509, 27188386, 28542535]; triclosan [PMID 30510588]; troglitazone [PMID 25572481].
BHLHE40 is affected by tunicamycin [PMID 22378314]; urethane [PMID 28818685]; valproic acid [PMID 15901671, 17963808, 19949822, 23179753, 23527032, 24383497 and 5 more]; vorinostat [PMID 26272509, 27188386]; zinc dichloride [PMID 22202117]; zoledronic acid [PMID 16996129].